Type: chemical
Organism: Homo sapiens

Targets:
- [this chemical] up-regulates the activity of RARB by chemical activation. PMID 19058965
- [this chemical] up-regulates the activity of RARG by chemical activation. PMID 19058965

Regulator: tazarotene
Identifier: CHEBI:32184